Reaction: pregn-5-ene-3,20-dione = progesterone
Mass and charge balanced.
Compounds:
- pregn-5-ene-3,20-dione (MNXM6391; chebi:63837), C21H30O2, charge 0, SMILES CC(=O)[C@H]1CC[C@H]2[C@@H]3CC=C4CC(=O)CC[C@]4(C)[C@H]3CC[C@]12C
- progesterone (MNXM730474; chebi:17026), C21H30O2, charge 0, SMILES CC(=O)[C@H]1CC[C@H]2[C@@H]3CCC4=CC(=O)CC[C@]4(C)[C@H]3CC[C@]12C

The same reaction in each source database:
- BiGG: Prgstrn c = Pregn-5-Ene-3,20-Dione
- MetaCyc: pregn-5-ene-3,20-dione => progesterone
- Rhea: pregn-5-ene-3,20-dione = progesterone
- ModelSEED: pregn-5-ene-3,20-dione = Progesterone
- VMH: Pregn-5-Ene-3,20-Dione => progesterone

Names: Steroid Delta-Isomerase; progesterone isomerase; RXN66-354.c; steroid Delta-isomerase
EC numbers: 5.3.3.1 (steroid Delta-isomerase)
Source identifiers: BiGG HMR_1980, MetaCyc RXN66-354, Rhea 43928, ModelSEED rxn26983, VMH HMR_1980
MetaNetX MNXR123733
